# interferon induced transmembrane protein
KEGG ortholog K06566
Symbol: IFITM

Diseases
Osteogenesis imperfecta (H00506)

Functional classification
KEGG Orthology (KO) > Brite Hierarchies > Protein families: signaling and cellular processes > Transporters
KEGG Orthology (KO) > Brite Hierarchies > Protein families: signaling and cellular processes > Exosome
Transporters > Other transporters > Accessory factors involved in transport
Exosome > Exosomal proteins > Exosomal proteins of colorectal cancer cells

Genes in model organisms
Homo sapiens (human): IFITM3, IFITM2, IFITM5, IFITM10
Mus musculus (house mouse): Ifitm6, Ifitm10, Ifitm3, Ifitm5, Ifitm7, Ifitm2
Rattus norvegicus (rat): Ifitm2, Ifitm3-ps2, Ifitm5, Ifitm10, Ifitm6, Ifitm3
Danio rerio (zebrafish): ifitm1, ifitm5, si:dkey-204f11.3

Cross-references
TC: 8.A.58.1

References
Brass AL et al. The IFITM proteins mediate cellular resistance to influenza A H1N1 virus, West Nile virus, and dengue virus. Cell 139:1243-54 (2009) doi:10.1016/j.cell.2009.12.017
